Nkx6-3 (MGI:MGI:1921811)
GO-CAM causal activity model. Organism: Mus musculus.

Annotated activities:
- Nkx6-3 acts causally upstream of or within negative regulation of epithelial cell differentiation [mutant phenotype: PMID 18347062]
- Nkx6-3 acts causally upstream of or within cell fate determination [mutant phenotype: PMID 18347062]
- Nkx6-3 acts causally upstream of or within glandular epithelial cell differentiation (results in acquisition of features of type G enteroendocrine cell) [mutant phenotype: PMID 18347062]